Curated chemical-gene interactions, Comparative Toxicogenomics Database
Organism: Homo sapiens

The compound results in decreased activity of protein:
- CYP19A1 (PMID 21341743)

Compound: 7-(3,4-difluorophenoxy)-4-(1H-imidazol-1-ylmethyl)-2H-chromen-2-one (MeSH C558735)
